Relations of Homo sapiens PCM1 in Comparative Toxicogenomics Database, through Pathway Commons
This database curates links between chemicals and genes. Its gene-to-gene pairs are inferred by rule, often only because both genes are linked to the same chemical, so the cited papers may not show a direct effect.

PCM1 has its expression controlled by NOG [PMID 27188386].
PCM1 has its state changed by ABCB1 [PMID 25728017, 28903495]; ALAD [PMID 16341691, 19515364, 20510440, 28903495, 30025905, 30081045]; ALDH2 [PMID 28212632, 28903495]; AQP7 [PMID 11972053, 32406909]; AQP9 [PMID 11972053, 19341753, 32406909]; AS3MT [PMID 28537708, 32406909]; BACH1 [PMID 28903495, 36096218]; CTSL [PMID 23968587, 32406909]; CXCL8 [PMID 25435355, 28238931]; GCLM [PMID 25728017, 28903495]; GSTO1 [PMID 16930657, 32406909]; GSTT1 [PMID 25728017, 28903495]; HECTD4 [PMID 28212632, 28903495]; HSPA1A [PMID 25435355, 31730894]; MT2A [PMID 22005883, 28903495]; MYL2 [PMID 28212632, 28903495]; OGA; PNP [PMID 12928150, 19248796, 32406909]; SLC11A2 [PMID 25483413, 28903495]; SLC4A7 [PMID 17687451, 28903495]; SLCO1B1 [PMID 16479312, 32406909]; STIM1 [PMID 24953315, 28903495]; TRPC1 [PMID 24953315, 28903495]; VDR [PMID 19515364, 20692022, 23433214, 28903495].
PCM1 is affected by (-)-demecolcine [PMID 23649840]; 17alpha-ethynylestradiol [PMID 18936297, 23129252]; Arsenic Trioxide [PMID 22521957]; FR900359 [PMID 37730182]; N(alpha)-methyl-L-tryptophan [PMID 31054353]; S-(1,2-dichlorovinyl)-L-cysteine [PMID 35811015]; Selenium [PMID 19244175]; Vitamin E [PMID 19244175]; all-trans-retinoic acid [PMID 33167477]; aristolochic acid A [PMID 33212167]; arsenite(3-) [PMID 32406909]; benzo[a]pyrene [PMID 25435355]; butanal [PMID 26079696]; caffeine [PMID 35688186]; cannabidiol [PMID 27918106]; clorgyline [PMID 19691856]; copper(II) chloride [PMID 17211630]; copper(II) sulfate [PMID 19549813]; coumarin [PMID 35688186]; cyclosporin A [PMID 25562108]; dorsomorphin [PMID 27188386]; entinostat [PMID 26272509, 27188386]; enzyme inhibitor [PMID 23301498]; folic acid [PMID 21867686, 25629700]; geldanamycin [PMID 26705709].
PCM1 is affected by hydrogen peroxide [PMID 18951874, 20044591]; ivermectin [PMID 32959892]; lead(0) [PMID 28903495]; lipopolysaccharide [PMID 35811015]; methyl methanesulfonate [PMID 23649840]; methylmercury chloride [PMID 23103053, 28001369]; panobinostat [PMID 27188386]; paracetamol [PMID 21420995, 33387578]; pentanal [PMID 26079696]; perfluorooctane-1-sulfonic acid [PMID 27153767, 37528559]; phenylmercury acetate [PMID 26272509, 27188386]; ribonucleotide; thimerosal [PMID 27188386]; torcetrapib [PMID 23228038]; trichostatin A [PMID 24935251, 26272509, 27188386]; valproic acid [PMID 24935251, 26272509, 27188386]; vorinostat [PMID 27188386].
PCM1 is in a complex with G3BP1.